Organism: Homo sapiens
Source: TRRUST v2
Content: regulatory links found by sentence-based text mining and checked by hand

Repressed targets (1):
- ZNF652 (zinc finger protein 652): PMID 20116376

Targets, direction not stated (1):
- TCF12 (transcription factor 12): PMID 18456661

Transcription factor: CBFA2T3 (CBFA2/RUNX1 partner transcriptional co-repressor 3)
